Organism: Homo sapiens
Source: GPCRdb, functional category of intercellular communication
Parent category: receptor

Members (8):
1. GPR156, GPR158, GPR179, GPRC5A, GPRC5B, GPRC5C, GPRC5D, GPRC6A

Category: class c glutamate orphan